Role of SAMHD1 in the crosstalk between innate and adaptive immune responses
SAMHD1 Suppression of Antiviral Immune Responses. Shuliang Chen, et al. Trends Microbiol. ;27(3):254-267. PMC6377309, F5

Because of the crosslink between innate immune responses and adaptive immunity, the function of SAMHD1 in the regulation of innate immune pathway may affect adaptive immune responses. SAMHD1 prevents DC maturation induced by HIV-1. SAMHD1 blocks HIV-1 infection in resting CD4+ T cells, non-dividing DCs and macrophages. SAMHD1 also reduces HIV-1 antigen-specific CD8+ T cell response ex vivo. In germinal center B cells, SAMHD1 increases immunoglobulin mutation and reduces antibody production. DC, dendritic cells; APC, antigen-presenting cells.

Candidate Homo sapiens genes, from OCR of the figure and alias matching: APC, CD4, SAMHD1
